The syn-addition pathway in intramolecular 1,4-bromoetherification of achiral enynes
Stereoselective Halogenation in Natural Product Synthesis. Won-jin Chung, et al. Angew Chem Int Ed Engl. 2016 Mar 24;55(14):4396-4434. PMC6028003, SF53
